PKN1: innate immunity interactions
Curated in InnateDB. Organism: Homo sapiens.

- PDPK1 interacts with PKN1 (physical association). two hybrid, PMID 10764742; pull down, embryonic kidney cell line, PMID 10764742
- PKN1 interacts with CCDC85B (physical association). pull down, T cell, embryonic kidney cell line, PMID 16189514; affinity chromatography technology, PMID 16189514
- PKN1 interacts with PKN1 (phosphorylation). in-gel kinase assay, kidney cell line, PMID 14741690
- PKN1 interacts with TNFRSF1B (physical association). coimmunoprecipitation, epithelial cell, cervical cancer cell line, PMID 18429822; affinity chromatography technology, PMID 18429822
- Phosphorylation of Traf1 by PKN1 (phosphorylation reaction; PKN1 as enzyme, Traf1 as enzyme target). in-gel kinase assay, PMID 18429822
- TRAF2 physically interacts with PKN1 (physical interaction). anti tag coimmunoprecipitation, kidney cell line, PMID 14741690; two hybrid, PMID 14741690; gst pull down, epithelial cell, ovary cell line, PMID 14741690; pull down, PMID 14741690